Curated chemical-gene interactions, Comparative Toxicogenomics Database
Organism: Anas platyrhynchos

Effects on cell and tissue processes:
- Okadaic Acid inhibits the reaction [the compound inhibits the reaction [Norepinephrine results in increased positive regulation of ion transmembrane transporter activity]], in Erythrocytes (PMID 2147426)
- Okadaic Acid inhibits the reaction [the compound inhibits the reaction [[Norepinephrine results in increased positive regulation of ion transmembrane transporter activity] which results in increased uptake of Rubidium]], in Erythrocytes (PMID 2147426)
- the compound inhibits the reaction [Norepinephrine results in increased positive regulation of ion transmembrane transporter activity], in Erythrocytes (PMID 2147426)
- the compound inhibits the reaction [[Norepinephrine results in increased positive regulation of ion transmembrane transporter activity] which results in increased uptake of Rubidium], in Erythrocytes (PMID 2147426)

Compound: Propranolol (MeSH D011433)
